Possible Homo sapiens genes, matched automatically to the figure's text: VIT, YTHDF1, XPO1
Possible Mus musculus genes, matched automatically to the figure's text: Vit, Ythdf1, Xpo1

Caption: Mechanism of m6A regulation of intestinal mucosal immunity. The folic acid produced by intestinal symbiotic flora such as Lactobacillus and Bifidobacterium, as well as vitamin B2 and B6 in the intestinal tract, participate in SAM synthesis, which are the main raw materials for m6A modification. As an important part of the intestinal mucosal barrier, m6A modification of intracellular XPO1 in IECs further activates the NF-κB pathway and releases inflammatory factors such as IL-8. As an important component of the immune response, the intracellular SOCS m6A modification promotes the activation of the TCR and STAT5 pathway and promotes the proliferation and differentiation of intestinal T cells and the secretion of cytokines such as IL 2/7.
Paper: The Emerging Clinical Application of m6A RNA Modification in Inflammatory Bowel Disease and Its Associated Colorectal Cancer. Xinwei Xu, et al. J Inflamm Res. 2021;14:3289-3306. PMC8289367, F3
Pathway figure: Emerging Clinical Application of m6A RNA Modification in Inflammatory Bowel Disease and Its Associated Colorectal Cancer
